Pathway: thiamine diphosphate biosynthesis
Organism: Burkholderia orbicola (strain MC0-3)

Class: Cofactor biosynthesis

Member: Phosphomethylpyrimidine synthase, gene thiC (Bcenmc03_1195), UniProt B1JYX0, EC 4.1.99.17
  5-amino-1-(5-phospho-beta-D-ribosyl)imidazole + S-adenosyl-L-methionine = 4-amino-2-methyl-5-(phosphooxymethyl)pyrimidine + CO + 5'-deoxyadenosine + formate + L-methionine + 3 H(+) [RHEA:24840]
  Cofactors: [4Fe-4S] cluster
  Function: Catalyzes the synthesis of the hydroxymethylpyrimidine phosphate (HMP-P) moiety of thiamine from aminoimidazole ribotide (AIR) in a radical S-adenosyl-L-methionine (SAM)-dependent reaction.
  Evidence for the pathway: by sequence model
